Possible Homo sapiens genes, matched automatically to the figure's text: JAK2, IRS1, STAT3, PDE3B, POMC, NTT

Caption: Schematic of leptin signaling through STAT3 and PDE3B pathways in POMC and NT neurons in the hypothalamus. Leptin binding to it’s receptor (Ob-Rb) leads to activation of JAK2, receptor dimerization, JAK2-mediated Ob-Rb phosphorylation followed by phosphorylation and activation of STAT3. Activated STAT3 dimerizes, translocates to the nucleus, and trans-activate target genes including POMC and NT. Additionally, leptin activates PI3K and PDE3B, and decreases cAMP levels in the hypothalamus. Since PDE3 inhibition by cilostamide reverses the effect of leptin on STAT3 activation [Ref. ] as well as leptin-induced POMC and NT gene expression (current study), it is possible that decrease in cAMP levels is necessary for STAT3 activation and subsequent stimulation of POMC and NT gene expression by leptin. Also, PDE3B-activation dependent decrease in cAMP levels may directly result in increased POMC and NT gene expression by leptin - a hypothesis need to be experimentally tested. IRS, insulin receptor substrate.
Paper: A role of phosphodiesterase-3B pathway in mediating leptin action on proopiomelanocortin and neurotensin neurons in the hypothalamus. Abhiram Sahu. Neurosci Lett. ;479(1):18-21. PMC2893383, F2
Pathway figure: Schematic of leptin signaling through STAT3 and PDE3B pathways in POMC and NT neurons in the hypothalamus
